Desmoglein-1, differentiation, and disease
Desmoglein-1, differentiation, and disease. Christoph M. Hammers, et al. J Clin Invest. 2013 Apr 1;123(4):1419-1422. PMC3613937, F1

The ErbB family includes four receptors with tyrosine kinase activity (ErbB1 [also known as EGFR], ErbB2, ErbB3, ErbB4), which form homodimers and/or heterodimers upon ligand binding. Autophosphorylation leads to direct activation of the PI3K or phospholipase C-γ pathway (not shown). Via adaptor proteins (e.g., Grb2), the guanyl nucleotide exchange factor son of sevenless (SOS) allows exchange of GDP for GTP on Ras and thus activation of this small GTPase. The scaffolding protein SHOC2 accelerates formation of Ras/Raf complexes and leads, in absence of DSG1 and/or Erbin, to activation of the Raf/MEK/ERK pathway, which inhibits differentiation of keratinocytes. In the presence of DSG1, the scaffolding protein Erbin skews the fate of keratinocytes toward differentiation by binding SHOC2 and inhibiting formation of Ras/Raf complexes. Erbin binds to the cytoplasmic tail of DSG1 but not to the intracellular cadherin-like sequence (ICS) that binds plakoglobin (Pg), a protein important for desmosome integrity and function. ET from Staphylococcus aureus cleaves DSG1 between extracellular domain 3 (EC3) and EC4. Anti-DSG1 autoantibodies (αDSG1 ab) mediating PF predominantly target N-terminal extracellular domains, causing loss of cell-cell adhesion. DP, desmoplakin; EC1–EC4, extracellular domains of DSG1; EA, extracellular anchor (also known as EC5); TM, transmembrane domain; IA, intracellular anchor; PL, proline-rich linker; RUD, repeat unit domains; TD, terminal domain; DSC1, desmocollin-1.

Possible Homo sapiens genes, matched automatically to the figure's text: DSG1, EGF, GRB2, SHOC2, ERBIN, LORICRIN, DSC1
